Hint2 (MGI:MGI:1916167)
GO-CAM causal activity model. Organism: Mus musculus.

Annotated activities:
- Hint2 acts causally upstream of or within lipid catabolic process [PMID 26767982]
- Hint2 acts causally upstream of or within negative regulation of peptidyl-lysine acetylation [PMID 26767982]
Other statements:
- Hint2 (located in mitochondrion (part of brain)) [PMID 14651853]
- Hint2 (located in mitochondrion (part of heart)) [PMID 14651853]
- Hint2 (located in mitochondrion (part of liver)) [PMID 14651853]
- Hint2 (located in mitochondrion (part of metanephros)) [PMID 14651853]
- Hint2 (located in mitochondrion) [PMID 26767982]